quinone
Bos taurus, Comparative Toxicogenomics Database, MeSH C004532

Interactions in context:
- quinone promotes the reaction [RNASE1 protein binds to RNASE1 protein] (PMID 22138305)
